cfap251 (ZFIN:ZDB-GENE-060526-328)
GO-CAM causal activity model. Organism: Danio rerio.

Annotated activities:
- cfap251 acts causally upstream of or within thrombocyte differentiation [mutant phenotype: PMID 25010335]
- cfap251 acts causally upstream of or within neutrophil differentiation [mutant phenotype: PMID 25010335]